Pathway: protoheme biosynthesis
Organism: Acinetobacter baumannii (strain AB307-0294)

Class: Porphyrin-containing compound metabolism

Sub-pathway: protoheme from protoporphyrin-IX
Step 1 of 1: Ferrochelatase, gene hemH (ABBFA_003155), UniProt B7H0X1, EC 4.98.1.1
  heme b + 2 H(+) = protoporphyrin IX + Fe(2+) [RHEA:22584]
  Location: Cytoplasm
  Evidence for the pathway: by sequence model
